Alterations in brain metabolite concentrations and brain gene expression in AD
Abnormal brain cholesterol homeostasis in Alzheimer’s disease—a targeted metabolomic and transcriptomic study. Vijay R. Varma, et al. NPJ Aging Mech Dis. 2021;7:11. PMC8169871, F2

Alterations in brain metabolite concentrations and brain gene expression related to cholesterol biosynthesis and catabolism in AD. Metabolites indicated in bold (non-italics) and in a box (e.g., Lanosterol) were measured and detectable in the study in the ITG and MFG in the BLSA and ROS cohorts. Genes indicated in bold and in a box (e.g., CYP46A1) were measured and detectable in the ERC, hippocampus, and visual cortex in GEO datasets. Metabolites or genes not in bold and not in a box (e.g., Lathosterol) were not measured or detectable. Genes indicated in a hexagon (e.g., HSD3B7) regulate reactions that are predicted by metabolic network modeling to be significantly different between AD and CN samples. a De novo cholesterol biosynthesis (pre-squalene mevalonate pathway). Acetyl CoA acetyl-coenzyme A, ACAT1 acetyl-coenzyme A acetyltransferase 1, ACAT2 acetyl-coenzyme A acetyltransferase 2, acetoacetyl CoA acetoacetyl-coenzyme A, HMGCS1 3-hydroxy-3-methylglutaryl-coenzyme A synthase 1, HMG-CoA 3-hydroxy-3-methylglutaryl-coenzyme A, HMGCR 3-hydroxy-3-methylglutaryl-coenzyme A reductase, PMVK phosphomevalonate kinase, MVK mevalonate kinase, GGPPS1 geranylgeranyl diphosphate synthase 1, IDI1 isopentenyl-diphosphate delta isomerase 1, FDPS farnesyl-diphosphate synthase, IDI2 isopentenyl-diphosphate delta isomerase 2, FDFT1 farnesyl-diphosphate farnesyltransferase 1, SQLE squalene epoxidase, LSS lanosterol synthase. b De novo cholesterol biosynthesis (post-squalene mevalonate pathway, including the Bloch and Kandutsch–Russell pathways) and cholesterol esterification. DHCR24 24-dehydrocholesterol reductase, CYP51A1 cytochrome P450 family 51 subfamily A member 1, 24,25 DHLan 24,25-dihydrolanosterol, TM7SF2 transmembrane 7 superfamily member 2, SC4MOL methylsterol monooxygenase 1, SC5D sterol-C5-desaturase, DHCR7 7-dehydrocholesterol reductase, SOAT1 sterol O-acyltransferase 1. c Cholesterol catabolism (enzymatic). CYP27A1 cytochrome P450 family 27 subfamily A member 1, CYP3A4 cytochrome P450 family 3 subfamily A member 4, 4β-OHC 4β-hydroxycholesterol, 27-OHC 27-hydroxycholesterol, CH25H cholesterol 25-hydroxylase, CYP11A1 cytochrome P450 family 11 subfamily A member 1, 22R-OHC 22R-hydroxycholesterol, 25-OHC 25-hydroxycholesterol, CYP7B1 cytochrome P450 family 7 subfamily B member 1, 7α, 24-diOHC 7α, 24-dihydroxycholesterol, CYP46A1 cytochrome P450 family 46 subfamily A member 1, CYP7A1 cytochrome P450 family 7 subfamily A member 1, 24S-OHC 24S-hydroxycholesterol, CYP39A1 cytochrome P450, family 39, subfamily A member 1, 7a-OHC 7α-hydroxycholesterol, CYP8B1 cytochrome P450, family 8, subfamily B, member 1, 7α,12α-diOHCnone 7α,12α-dihydroxycholestenone, HSD3B7 3-beta-hydroxysteroid dehydrogenase type 7, 7α-OHCnone 7α-hydroxycholestenone, CA cholic acid, CDCA chenodeoxycholic acid. d Cholesterol catabolism (non-enzymatic). 7β-OHC 7β-hydroxycholesterol, 5α,6α-EC 5α,6α-epoxycholesterol, 5β,6β-EC 5β,6β epoxycholesterol, 5α,6β-EC 5α,6β epoxycholesterol.

Possible Homo sapiens genes, matched automatically to the figure's text: CYP27A1, CH25H, CYP39A1, CYP46A1, PMVK, FDPS, ACAT2, HMGCS1, HMGCR, MVK, MVD, SQLE, LSS, FDFT1, CYP7A1, CYP3A4, CYP11A1, DHCR24, TM7SF2, SC5D, DHCR7, CYP51A1, WAS
Possible Mus musculus genes, matched automatically to the figure's text: Cyp27a1, Ch25h, Cyp39a1, Cyp46a1, Pmvk, Fdps, Acat2, Hmgcs1, Hmgcr, Mvk, Mvd, Sqle, Lss, Fdft1, Cyp7a1, Cyp11a1, Dhcr24, Tm7sf2, Sc5d, Dhcr7, Was, Ad
